# RhaR regulon

Organism: Mycobacterium smegmatis str. MC2 155
Source: RegPrecise 3
Regulator type: Transcription factor
Regulation mode: repressor
Size: 6 genes in 1 operons
Method: comparative genomics reconstruction; positions are relative to the first gene's start codon

Regulated operons:
Operon rhaM-MSMEG_0588-rhaI-rhaEW-rhaB-MSMEG_0592
  Site: GAATTGAAACGTTTCAATAC at -53 (score 7.2)
  rhaM (MSMEG_0587): L-rhamnose mutarotase
  MSMEG_0588: Predicted L-rhamnose permease RhaY
  rhaI (MSMEG_0589): Predicted L-rhamnose isomerase RhaI (EC 5.3.1.14)
  rhaEW (MSMEG_0590): Predicted rhamnulose-1-phosphate aldolase (EC 4.1.2.19) / Predicted lactaldehyde dehydrogenase (EC 1.2.1.22)
  rhaB (MSMEG_0591): Rhamnulokinase (EC 2.7.1.5)
  MSMEG_0592: Transcriptional regulator of rhamnose utilization, LacI family

Biological process: Rhamnose utilization
Effector: Rhamnose
Regulator family: LacI
Regulator locus tag: MSMEG_0592
Regulog: RhaR - Mycobacteriaceae
